OXCT2 (Homo sapiens): relations recorded in Comparative Toxicogenomics Database
Gene-to-gene relations here were derived automatically, often by joining two papers through a shared chemical. They need not mean that one gene acts on the other.

OXCT2 is affected by CGP 52608 [PMID 28238834]; S-(1,2-dichlorovinyl)-L-cysteine [PMID 35811015]; Zinc deficiency [PMID 22171008]; aflatoxin B1 [PMID 27153756]; all-trans-retinoic acid [PMID 23724009]; atrazine [PMID 22378314]; benzo[a]pyrene [PMID 22316170]; diazinon [PMID 22964155]; fenfluramine [PMID 22140631]; lipopolysaccharide [PMID 35811015]; methylmercury chloride [PMID 28001369]; valproic acid [PMID 24935251].
OXCT2 is in a complex with RORA.